# TUBA4B
Organism: Homo sapiens
Identifier: Q9H853
Protein name: Tubulin-like protein alpha-4B

Regulation collected from pathway and interaction resources:
1. HDAC6 (Protein deacetylase HDAC6) inhibits TUBA4B [SPIKE; PMID 12024216, 12486003, 20029029]
2. ATAT1 (Alpha-tubulin N-acetyltransferase 1) activates TUBA4B [SIGNOR; PMID 29703898]
3. GZMB (Granzyme B) activates TUBA4B [SPIKE; PMID 16495481]
4. Signalling regulators without a cited paper, each activates TUBA4B: ESR1 [Wang]

Intercellular roles and location: intracellular